Malonyl-CoA biosynthesis in Sinorhizobium fredii (strain NBRC 101917 / NGR234)

Class: Lipid metabolism

Sub-pathway: malonyl-CoA from acetyl-CoA
Step 1 of 1: Acetyl-coenzyme A carboxylase carboxyl transferase subunit alpha, gene accA (NGR_c27260), UniProt C3MHX3, EC 2.1.3.15
  N(6)-carboxybiotinyl-L-lysyl-[protein] + acetyl-CoA = N(6)-biotinyl-L-lysyl-[protein] + malonyl-CoA [RHEA:54728]
  Location: Cytoplasm
  Function: Component of the acetyl coenzyme A carboxylase (ACC) complex. First, biotin carboxylase catalyzes the carboxylation of biotin on its carrier protein (BCCP) and then the CO(2) group is transferred by the carboxyltransferase to acetyl-CoA to form malonyl-CoA.
  Evidence for the pathway: by sequence model
Step 1 of 1: Acetyl-coenzyme A carboxylase carboxyl transferase subunit beta, gene accD (NGR_c33800), UniProt C3MBA1, EC 2.1.3.15
  N(6)-carboxybiotinyl-L-lysyl-[protein] + acetyl-CoA = N(6)-biotinyl-L-lysyl-[protein] + malonyl-CoA [RHEA:54728]
  Location: Cytoplasm
  Evidence for the pathway: by sequence model
